microRNA-21 Regulates Stemness in Pancreatic Ductal Adenocarcinoma Cells
microRNA-21 Regulates Stemness in Pancreatic Ductal Adenocarcinoma Cells. Maria Mortoglou, et al. Int J Mol Sci. 2022 Feb;23(3):1275. PMC8835847, F8

Overview of the involvement of miR-21 in cancer stemness and EMT in PDAC. According to our data, miR-21 affected cancer stemness, EMT, and the Wnt-11 pathway. Created with BioRender.com (accessed on 3 December 2021).

Candidate Homo sapiens genes, from OCR of the figure and alias matching: CXCR4, CD44, CD24, CDH1, ZEB1, CTNNB1
Candidate Mus musculus genes, from OCR of the figure and alias matching: Cxcr4, Cd44, Cdh1, Zeb1, Ctnnb1, Wnt11
